biosintesis NADP in Piscirickettsia salmonis
Subsystem of Fuentealb2016 - Genome-scale metabolic reconstruction (iPF215) of Piscirickettsia salmonis LF-89 (BioModels MODEL1610250000), a genome-scale metabolic model of Piscirickettsia salmonis. It holds 1 reaction and 1 gene.

- NAD + ATP → NADP + ADP (cpd00008_c0_c) in the cytoplasm. ATP:NAD+ 2'-phosphotransferase (EC 2.7.1.23), encoded by 0000000.0.peg.598.